SynGO synapse annotation of Erc2
GO-CAM causal activity model. Organism: Mus musculus.
Rationale: Liu et.al. provides multiple lines of evidence that ELKS proteins control action potential-evoked calcium influx in inhibitory presynaptic terminals. -In presynaptic calcium imaging, ELKS DKO shows a reduction in AP-induced calcium entry (Figure 8). -ELKS DKO displays a reduction in AP-induced vesicle fusion as measured with electrophysiology (Figure 5). Release has a reduced sensitivity to Ca2+ (EC50) without affecting the cooperativity. This is in line with a defect in calcium entry, and not the calcium sensor of the release machinery. -There is no defect in the synaptic localization of calcium channels, as shown with immunocytochemistry (figure 9). Taken together, these data show that ELKS proteins control the opening of calcium channels. Since this study has been performed in ELKS1/2 double knockouts, the exact contribution of ELKS1 or ELKS2 is currently unknown. 12/4/2017 Pim - These studies show that ELKS1 (in genetic interaction with ELKS2) regulate the activity of VGCC's in the presynapse. 13/4/2017 Pim - Effect on SV release synapse type related. In inhibitory synapses (this annotation) ELKS influences SV release via an indirect mechanism, whereas in excitatory synapses ELKS regulates SV priming (see ticket #331).. Experimental description: Primary mouse hippocampal cultures from newborn pups were generated as previously described (Ho et al., 2006; Kaeser et al., 2008; Kaeser et al., 2009; Kaeser et al., 2011).

Annotated activities:
1. activity of Erc2 [cell-based assay, confocal microscopy, knockout, patch-clamp recording, wide-field fluorescence microscopy: PMID 25209271]
   part of: regulation of calcium-dependent activation of synaptic vesicle fusion (occurs in GABA-ergic synapse (part of hippocampal formation)) [PMID 25209271]

Gene products: Erc2